Organism: Homo sapiens

Steps:

Step 1: PI3K-containing complexes phosphorylate PIP2 to PIP3
Equation: PIP2 [plasma membrane] + ATP [cytosol] => PIP3 [plasma membrane] + ADP [cytosol]
Enzyme or catalyst: PI3K-containing complexes [cytosol], 1-phosphatidylinositol-3-kinase activity (EC 2.7.1.137)
PI3K can be activated downstream of receptor tyrosine kinases (RTKs) such as insulin receptor IGF1R (Hadari et al. 1992, Kooijman et al. 1995). In unstimulated cells, PI3K class IA exists as an inactive heterodimer of a p85 regulatory subunit (encoded by PIK3R1, PIK3R2 or PIK3R3) and a p110 catalytic subunit (encoded by PIK3CA, PIK3CB or PIK3CD). Binding of the iSH2 domain of the p85 regulatory subunit to the ABD and C2 domains of the p110 catalytic subunit both stabilizes p110 and inhibits its catalytic activity. This inhibition is relieved when the SH2 domains of p85 bind phosphorylated tyrosines on activated RTKs or their adaptor proteins. Binding to membrane-associated receptors brings activated PI3K in proximity to its membrane-localized substrate, PIP2, facilitating phosphorylation (Mandelker et al. 2009, Burke et al. 2011; reviewed in Koyasu et al, 2003; Engelman et al, 2006).
Where:
  PIP2 = 1-phosphatidyl-1D-myo-inositol 4,5-bisphosphate(5-)
  PIP3 = 1-phosphatidyl-1D-myo-inositol 3,4,5-trisphosphate(7-)
  PI3K-containing complexes = any of activated TLR9:PI3K class III, Activated FGFR bound to PI3K, p-Y-IRS1,p-Y-IRS2:PI3K, Active FLT3:GRB2:p-Y-GAB2:PIK3R1
  activated TLR9:PI3K class III = complex of PI3K class III, fl-TLR9:unmethylated CpG DNA
  PI3K class III = complex of PIK3C3, PIK3R4
  fl-TLR9:unmethylated CpG DNA = complex of Unmethylated CpG DNA, 2 TLR9
  Activated FGFR bound to PI3K = complex of PI3K, GRB2 and GAB1 bound to activated FGFR and FRS2-alpha
  PI3K = complex of PI3K-catalytic subunit, PI3K-regulatory subunit
  PI3K-catalytic subunit = any of PIK3CA, PIK3CB
  PI3K-regulatory subunit = any of PIK3R1, PIK3R2
  GRB2 and GAB1 bound to activated FGFR and FRS2-alpha = complex of GAB1, GRB2-1, Activated FGFR:p-FRS2:p-PTPN11
  Activated FGFR:p-FRS2:p-PTPN11 = complex of Activated FGFR:p-FRS2, p-Y542,Y580-PTPN11
  Activated FGFR:p-FRS2 = complex of Activated FGFR, p-6Y-FRS2(1-508)
  Activated FGFR = any of Activated FGFR1b homodimer, Activated FGFR1c homodimer, Activated FGFR1c bound to FGF23:Klotho, Activated FGFR2b homodimer bound to FGF, Activated FGFR2c homodimer bound to FGF, Activated FGFR3b homodimer, Activated FGFR3c homodimer, Activated FGFR4 homodimer, Activated FGFR4 bound to FGF19:BetaKlotho
  Activated FGFR1b homodimer = complex of HS, p-8Y-FGFR1b dimer, 2 FGFR1b-binding FGFs
  HS = heparan sulfate
  p-8Y-FGFR1b dimer = complex of 2 p-8Y-FGFR1b
  p-8Y-FGFR1b: with O4'-phospho-L-tyrosine at 463, O4'-phospho-L-tyrosine at 583, O4'-phospho-L-tyrosine at 585, O4'-phospho-L-tyrosine at 653, O4'-phospho-L-tyrosine at 654, O4'-phospho-L-tyrosine at 730, O4'-phospho-L-tyrosine at 766, O4'-phospho-L-tyrosine at 776
  FGFR1b-binding FGFs = any of FGF1, FGF2(143-288), FGF3, FGF10, FGF22
  Activated FGFR1c homodimer = complex of 2 FGFR1c-binding FGFs, HS, 2 p-8Y-FGFR1c
  FGFR1c-binding FGFs = any of FGF1, FGF2(143-288), FGF4, FGF5-1, FGF6, FGF8-1, FGF9, FGF17-1, FGF20, GalNAc-T178-FGF23(25-251)
  GalNAc-T178-FGF23(25-251): with O-(N-acetylamino)galactosyl-L-threonine at 178
  p-8Y-FGFR1c: with O4'-phospho-L-tyrosine at 463, O4'-phospho-L-tyrosine at 583, O4'-phospho-L-tyrosine at 585, O4'-phospho-L-tyrosine at 653, O4'-phospho-L-tyrosine at 654, O4'-phospho-L-tyrosine at 730, O4'-phospho-L-tyrosine at 766, O4'-phospho-L-tyrosine at 776
  Activated FGFR1c bound to FGF23:Klotho = complex of 2 Klotho bound to FGF23, HS, 2 p-8Y-FGFR1c
  Klotho bound to FGF23 = complex of FGF23(25-251), Klotho homodimer
  Klotho homodimer = complex of 2 Klotho
  Klotho = any of Membrane-bound Klotho homodimer, Secreted Klotho homodimer
  Membrane-bound Klotho homodimer = complex of 2 KL-1
  Secreted Klotho homodimer = complex of 2 KL-2
  Activated FGFR2b homodimer bound to FGF = any of Activated FGFR2b long homodimer, Activated FGFR2b short homodimer bound to FGF
  Activated FGFR2b long homodimer = complex of 2 p-8Y-FGFR2-3, 2 FGFR2b-binding FGFs, HS
  p-8Y-FGFR2-3: with O4'-phospho-L-tyrosine at 467, O4'-phospho-L-tyrosine at 587, O4'-phospho-L-tyrosine at 589, O4'-phospho-L-tyrosine at 657, O4'-phospho-L-tyrosine at 658, O4'-phospho-L-tyrosine at 734, O4'-phospho-L-tyrosine at 770, O4'-phospho-L-tyrosine at 780
  FGFR2b-binding FGFs = any of FGF1, FGF3, FGF7, FGF10, FGF22
  Activated FGFR2b short homodimer bound to FGF = complex of 2 FGFR2b-binding FGFs, 2 p-8Y-FGFR2-18, HS
  p-8Y-FGFR2-18: with O4'-phospho-L-tyrosine at 465, O4'-phospho-L-tyrosine at 585, O4'-phospho-L-tyrosine at 587, O4'-phospho-L-tyrosine at 655, O4'-phospho-L-tyrosine at 656, O4'-phospho-L-tyrosine at 732, O4'-phospho-L-tyrosine at 768, O4'-phospho-L-tyrosine at 777
  Activated FGFR2c homodimer bound to FGF = any of Activated FGFR2c long homodimer, Activated FGFR2c short homodimer bound to FGF
  Activated FGFR2c long homodimer = complex of 2 p-8Y-FGFR2c long, HS, 2 FGFR2c-binding FGFs
  p-8Y-FGFR2c long: with O4'-phospho-L-tyrosine at 466, O4'-phospho-L-tyrosine at 586, O4'-phospho-L-tyrosine at 588, O4'-phospho-L-tyrosine at 656, O4'-phospho-L-tyrosine at 657, O4'-phospho-L-tyrosine at 733, O4'-phospho-L-tyrosine at 769, O4'-phospho-L-tyrosine at 779
  FGFR2c-binding FGFs = any of FGF1, FGF2(143-288), FGF4, FGF5-1, FGF6, FGF8-1, FGF9, FGF16, FGF17-1, FGF18, FGF20, GalNAc-T178-FGF23(25-251)
  Activated FGFR2c short homodimer bound to FGF = complex of 2 p-8Y-FGFR2-5, HS, 2 FGFR2c-binding FGFs
  p-8Y-FGFR2-5: with O4'-phospho-L-tyrosine at 464, O4'-phospho-L-tyrosine at 584, O4'-phospho-L-tyrosine at 586, O4'-phospho-L-tyrosine at 654, O4'-phospho-L-tyrosine at 655, O4'-phospho-L-tyrosine at 731, O4'-phospho-L-tyrosine at 767, O4'-phospho-L-tyrosine at 777
  Activated FGFR3b homodimer = complex of 2 FGFR3b-binding FGFs, HS, 2 p-6Y-FGFR3b
  FGFR3b-binding FGFs = any of FGF1, FGF8-1, FGF9, FGF17-1, FGF18, FGF20
  p-6Y-FGFR3b: with O4'-phospho-L-tyrosine at 579, O4'-phospho-L-tyrosine at 649, O4'-phospho-L-tyrosine at 650, O4'-phospho-L-tyrosine at 726, O4'-phospho-L-tyrosine at 762, O4'-phospho-L-tyrosine at 772
  Activated FGFR3c homodimer = complex of 2 FGFR3c-binding FGFs, HS, 2 p-6Y-FGFR3c
  FGFR3c-binding FGFs = any of FGF1, FGF2(143-288), FGF4, FGF5-1, FGF8-1, FGF9, FGF16, FGF17-1, FGF18, FGF20, GalNAc-T178-FGF23(25-251)
  p-6Y-FGFR3c: with O4'-phospho-L-tyrosine at 577, O4'-phospho-L-tyrosine at 647, O4'-phospho-L-tyrosine at 648, O4'-phospho-L-tyrosine at 724, O4'-phospho-L-tyrosine at 760, O4'-phospho-L-tyrosine at 770
  Activated FGFR4 homodimer = complex of 2 FGFR4-binding FGFs, 2 p-5Y-FGFR4, HS
  FGFR4-binding FGFs = any of FGF1, FGF2(143-288), FGF4, FGF6, FGF8-1, FGF9, FGF16, FGF17-1, FGF18, FGF19, FGF20, GalNAc-T178-FGF23(25-251)
  p-5Y-FGFR4: with O4'-phospho-L-tyrosine at 643, O4'-phospho-L-tyrosine at 642, O4'-phospho-L-tyrosine at 719, O4'-phospho-L-tyrosine at 754, O4'-phospho-L-tyrosine at 764
  Activated FGFR4 bound to FGF19:BetaKlotho = complex of 2 KLB, 2 FGF19, 2 p-5Y-FGFR4
  p-6Y-FRS2(1-508): with O4'-phospho-L-tyrosine at 436, O4'-phospho-L-tyrosine at 196, O4'-phospho-L-tyrosine at 306, O4'-phospho-L-tyrosine at 349, O4'-phospho-L-tyrosine at 392, O4'-phospho-L-tyrosine at 471
  p-Y542,Y580-PTPN11: with O4'-phospho-L-tyrosine at 542, O4'-phospho-L-tyrosine at 580
  p-Y-IRS1,p-Y-IRS2:PI3K = complex of PI3K, p-Y-IRS1,p-Y-IRS2
  p-Y-IRS1,p-Y-IRS2 = any of p-Y-IRS1, p-Y-IRS2
  p-Y-IRS1: with O4'-phospho-L-tyrosine
  p-Y-IRS2: with O4'-phospho-L-tyrosine
  Active FLT3:GRB2:p-Y-GAB2:PIK3R1 = complex of PIK3R1, Active FLT3:GRB2:p-Y-GAB2
  Active FLT3:GRB2:p-Y-GAB2 = complex of p-Y-GAB2, Active FLT3: GRB2
  p-Y-GAB2: with O4'-phospho-L-tyrosine
  Active FLT3: GRB2 = complex of GRB2-1, Active FLT3
  Active FLT3 = complex of 2 Autophosphorylated FLT3, FLT3LG dimer
  Autophosphorylated FLT3: with O4'-phospho-L-tyrosine at 589, O4'-phospho-L-tyrosine at 591, O4'-phospho-L-tyrosine at 599, O4'-phospho-L-tyrosine at 768, O4'-phospho-L-tyrosine at 955, O4'-phospho-L-tyrosine at 969
  FLT3LG dimer = complex of 2 FLT3LG
PMID: 7543144, 19805105, 12660731, 16847462, 21827948, 1381348
Follows, from another pathway: Rab5-mediated recruitment of class III PI3K to TLR9; Active FLT3:GRB2:p-Y-GAB2 binds PIK3R1; p-Y-IRS1,p-Y-IRS2 bind PI3K
Leads on, in another pathway, to: AKT2 binds PIP3; PDPK1 binds PIP3

Genes (sub-pathways included) (44): AKT2, FGF1, FGF10, FGF16, FGF17, FGF18, FGF19, FGF2, FGF20, FGF22, FGF23, FGF3, FGF4, FGF5, FGF6, FGF7, FGF8, FGF9, FGFR1, FGFR2, FGFR3, FGFR4, FLT3, FLT3LG, FRS2, GAB1, GAB2, GRB2, IRS1, IRS2, KL, KLB, PDE3B, PDPK1, PIK3C3, PIK3CA, PIK3CB, PIK3R1, PIK3R2, PIK3R4, PTPN11, THEM4, TLR9, TRIB3

These steps make up the pathway: PI3K Cascade
Reactome R-HSA-109704

Parent pathway: IRS-mediated signalling
Contains the pathways:
- PKB-mediated events
- Activation of PKB

The PI3K (Phosphatidlyinositol-3-kinase) - AKT signaling pathway stimulates cell growth and survival.
PMID: 15209377